phenylglyoxylyl-CoA (cpd40047) in ModelSEED biochemistry

formula C29H36N7O18P3S, charge -4; SMILES CC(C)(COP(=O)([O-])OP(=O)([O-])OC[C@H]1O[C@@H](n2cnc3c(N)ncnc32)[C@H](O)[C@@H]1OP(=O)([O-])[O-])[C@@H](O)C(=O)NCCC(=O)NCCSC(=O)C(=O)c1ccccc1; InChIKey FISPFQWSJIRGHD-SVHODSNWSA-J

Synonyms: 3'-phosphonatoadenosine 5'-{3-[(3R)-3-hydroxy-2,2-dimethyl-4-oxo-4-({3-oxo-3-[(2-{[oxo(phenyl)acetyl]sulfanyl}ethyl)amino]propyl}amino)butyl] diphosphate}; phenylglyoxylyl-CoA tetraanion; phenylglyoxylyl-coenzyme A(4-)

ChEBI 58811

Formed in:
- H2O + Phenylacetyl-CoA + 2 a ubiquinone <=> phenylglyoxylyl-CoA + 2 a ubiquinol (rxn49007)
Consumed in:
- H2O + phenylglyoxylyl-CoA => CoA + H+ + Benzoylformate (rxn48979)